Women and Lung Cancer: What’s New?
Women and Lung Cancer: What’s New?. Crystal M. North, et al. Semin Thorac Cardiovasc Surg. ;25(2):10.1053/j.semtcvs.2013.05.002. PMC3827695, F4

Ligand binding to epidermal growth factor receptor (EGFR) induces homo-and hetero-dimerization of the receptor, resulting in activation of downstream effectors including the Ras-MAPK (mitogen activated protein kinase), PI3K (phosphatidylinositol 3 kinase)-Akt, and signal transducer and activator of transcription (STAT) pathways that lead to cell proliferation, survival and many other effects associated with carcinogenesis. The EGFR pathway is frequently activated in never smokers by mutations in the EGFR gene. In smokers, mutations of the KRAS gene often occur, resulting in the release of growth factors, including transforming growth factor-α (TGF-α), which is a ligand for EGFR. In addition, Ras directly activates the PI3K-Akt pathway. Thus, the end result of KRAS or EGFR mutations are virtually identical, and mutations of both genes in adenocarcinomas of the lung are rarely seen. Other methods of activation of these pathways include gene amplification and mutations in BRAF, PIK3CA (a subunit of PI3K), and ERBB2 (also known as HER2). Reprinted with permission 12.

Possible Homo sapiens genes, matched automatically to the figure's text: GRB2, EGFR, STAT3
